Tjp1: innate immunity interactions
Curated in InnateDB. Organism: Mus musculus.

Eed physically associates with Tjp1 (physical association). coimmunoprecipitation, stem cell, embryo, PMID 24457600